hanpo-GEM: Citrate cycle (TCA cycle)
Organism: Ogataea polymorpha
32 reactions and 33 genes.

1. citrate to cis-aconitate(3-), cytoplasmic (r_0303), EC 4.2.1.3
   citrate <=> cis-aconitate + H2O  (cytoplasm)
   Genes: Hanpo2_17490 or Hanpo2_86856
   Evidence: PMID 15975908

2. cis-aconitate(3-) to isocitrate (r_2305), EC 4.2.1.3
   cis-aconitate + H2O <=> isocitrate  (cytoplasm)
   Genes: Hanpo2_17490 or Hanpo2_86856
   Evidence: PMID 15975908

3. isocitrate dehydrogenase (NADP) (r_0659), EC 1.1.1.42
   isocitrate + NADP(+) <=> 2-oxoglutarate + carbon dioxide + NADPH  (cytoplasm)
   Genes: Hanpo2_16487 or Hanpo2_75230
   Evidence: PMID 9175438

4. fumarase, cytoplasmic (r_0452), EC 4.2.1.2
   fumarate + H2O <=> (S)-malate  (cytoplasm)
   Genes: Hanpo2_16971
   Evidence: PMID 11585823, 20231875

5. malate dehydrogenase, cytoplasmic (r_0714), EC 1.1.1.37
   (S)-malate + NAD <=> H+ + NADH + oxaloacetate  (cytoplasm)
   Genes: Hanpo2_16957 or Hanpo2_83598
   Evidence: PMID 11914276

6. phosphoenolpyruvate carboxykinase (r_0884), EC 4.1.1.49
   ATP + oxaloacetate => ADP + carbon dioxide + phosphoenolpyruvate  (cytoplasm)
   Genes: Hanpo2_9224

7. glycine cleavage system (r_0501), EC 1.4.4.2, 1.8.1.4, 2.1.2.10
   L-glycine + NAD + THF => 5,10-methylenetetrahydrofolate + ammonium + carbon dioxide + NADH  (mitochondrion)
   Genes: OLD_sce_YAL044C and Hanpo2_15592 and Hanpo2_91309 and Hanpo2_15589

8. isocitrate dehydrogenase (NADP+), peroxisomal (r_0661), EC 1.1.1.42
   isocitrate + NADP(+) => 2-oxoglutarate + carbon dioxide + NADPH  (peroxisome)
   Genes: Hanpo2_16487 or Hanpo2_75230
   Evidence: PMID 9175438

9. itaconate-CoA ligase (ADP-forming) (r_0668), EC 6.2.1.5
   ATP + coenzyme A + itaconate <=> ADP + itaconyl-CoA + phosphate  (mitochondrion)
   Genes: Hanpo2_17475 and Hanpo2_52668
   Evidence: PMID 9874242

10. malate dehydrogenase, peroxisomal (r_0715), EC 1.1.1.37
   (S)-malate + NAD <=> H+ + NADH + oxaloacetate  (peroxisome)
   Genes: Hanpo2_16957 or Hanpo2_83598
   Evidence: PMID 9175438

11. citrate synthase, peroxisomal (r_0301), EC 2.3.3.16
   acetyl-CoA + H2O + oxaloacetate => citrate + coenzyme A + H+  (peroxisome)
   Genes: Hanpo2_16058
   Evidence: PMID 10587442

12. pyruvate carboxylase (r_0958), EC 6.4.1.1
   ATP + bicarbonate + pyruvate => ADP + H+ + oxaloacetate + phosphate  (cytoplasm)
   Genes: Hanpo2_87688 or Hanpo2_93142 or Hanpo2_98553

13. pyruvate dehydrogenase (r_0961), EC 1.2.4.1, 1.8.1.4, 2.3.1.12
   coenzyme A + NAD + pyruvate => acetyl-CoA + carbon dioxide + NADH  (mitochondrion)
   Genes: (Hanpo2_15670 and Hanpo2_16822 and Hanpo2_91309 and Hanpo2_16409 and Hanpo2_15951) or OLD_rhto_RHTO_03059
   Evidence: PMID 8433986

14. citrate synthase (r_0300), EC 2.3.3.1
   acetyl-CoA + H2O + oxaloacetate => citrate + coenzyme A + H+  (mitochondrion)
   Genes: Hanpo2_16058
   Evidence: PMID 9140965

15. citrate to cis-aconitate(3-) (r_0302), EC 4.2.1.3
   citrate <=> cis-aconitate + H2O  (mitochondrion)
   Genes: Hanpo2_17490 or Hanpo2_86856
   Evidence: PMID 21623372

16. cis-aconitate(3-) to isocitrate (r_0280), EC 4.2.1.3
   cis-aconitate + H2O <=> isocitrate  (mitochondrion)
   Genes: Hanpo2_17490 or Hanpo2_86856
   Evidence: PMID 21623372

17. isocitrate dehydrogenase (NAD+) (r_0658), EC 1.1.1.41
   isocitrate + NAD => 2-oxoglutarate + carbon dioxide + NADH  (mitochondrion)
   Genes: (Hanpo2_48849 or Hanpo2_92893) and (Hanpo2_48849 or Hanpo2_92893 or Hanpo2_95351)
   Evidence: PMID 1644826

18. oxoglutarate dehydrogenase (lipoamide) (r_0832), EC 1.2.4.2, 1.8.1.4, 2.3.1.61
   2-oxoglutarate + H+ + lipoamide => carbon dioxide + S(8)-succinyldihydrolipoamide  (mitochondrion)
   Genes: Hanpo2_17478 and Hanpo2_91309 and Hanpo2_17421
   Evidence: PMID 10224250

19. oxoglutarate dehydrogenase (dihydrolipoamide S-succinyltransferase) (r_0831), EC 1.2.4.2, 1.8.1.4, 2.3.1.61
   coenzyme A + S(8)-succinyldihydrolipoamide => dihydrolipoamide + succinyl-CoA  (mitochondrion)
   Genes: Hanpo2_17478 and Hanpo2_91309 and Hanpo2_17421
   Evidence: PMID 2178788

20. glycine-cleavage complex (lipoamide) (r_0505), EC 1.2.4.2, 1.4.4.2, 1.8.1.4, 2.1.2.10, 2.3.1.61
   dihydrolipoamide + NAD => H+ + lipoamide + NADH  (mitochondrion)
   Genes: (OLD_sce_YAL044C and Hanpo2_15592 and Hanpo2_91309 and Hanpo2_15589) or (Hanpo2_17478 and Hanpo2_91309 and Hanpo2_17421)

21. glycine-cleavage complex (lipoamide) (r_0504), EC 1.4.4.2, 1.8.1.4, 2.1.2.10
   H+ + L-glycine + lipoamide => carbon dioxide + S(8)-aminomethyldihydrolipoamide  (mitochondrion)
   Genes: OLD_sce_YAL044C and Hanpo2_15592 and Hanpo2_91309 and Hanpo2_15589

22. glycine-cleavage system (lipoamide) (r_0509), EC 1.4.4.2, 1.8.1.4, 2.1.2.10
   S(8)-aminomethyldihydrolipoamide + THF => 5,10-methylenetetrahydrofolate + ammonium + dihydrolipoamide  (mitochondrion)
   Genes: OLD_sce_YAL044C and Hanpo2_15592 and Hanpo2_91309 and Hanpo2_15589

23. succinate-CoA ligase (ADP-forming) (r_1022), EC 6.2.1.5
   ADP + phosphate + succinyl-CoA => ATP + coenzyme A + succinate  (mitochondrion)
   Genes: Hanpo2_17475 and Hanpo2_52668
   Evidence: PMID 9874242

24. succinate dehydrogenase (ubiquinone-6) (r_1021), EC 1.3.5.1
   succinate + ubiquinone-6 <=> fumarate + ubiquinol-6  (mitochondrion)
   Genes: (Hanpo2_102895 and Hanpo2_15471 and Hanpo2_15785 and Hanpo2_99253) or (Hanpo2_102895 and Hanpo2_15785 and Hanpo2_15471 and Hanpo2_99253) or (OLD_sce_YLR164W and Hanpo2_15471 and Hanpo2_15785 and Hanpo2_99253)
   Evidence: PMID 9929002

25. fumarase (r_0451), EC 4.2.1.2
   fumarate + H2O <=> (S)-malate  (mitochondrion)
   Genes: Hanpo2_16971
   Evidence: PMID 9627400

26. malate dehydrogenase (r_0713), EC 1.1.1.37
   (S)-malate + NAD <=> H+ + NADH + oxaloacetate  (mitochondrion)
   Genes: Hanpo2_16957 or Hanpo2_83598
   Evidence: PMID 9175438

27. 2-methylcitrate synthase (r_0028), EC 2.3.3.1
   H2O + oxaloacetate + propionyl-CoA => 2-methylcitrate + coenzyme A + H+  (mitochondrion)
   Genes: Hanpo2_16058
   Evidence: PMID 16332871

28. isocitrate dehydrogenase (r_2131), EC 1.1.1.42
   isocitrate + NADP(+) => 2-oxoglutarate + carbon dioxide + NADPH  (mitochondrion)
   Genes: Hanpo2_16487 or Hanpo2_75230
   Evidence: PMID 1989987, 8099357

29. tetrahydrofolate aminomethyltransferase (r_1030), EC 1.4.4.2, 1.8.1.4, 2.1.2.10
   5,10-methenyl-THF + H2O => 5-formyltetrahydrofolic acid + H+  (mitochondrion)
   Genes: OLD_sce_YAL044C and Hanpo2_15592 and Hanpo2_91309 and Hanpo2_15589

30. glycine-cleavage complex (lipoylprotein) (r_0506), EC 1.4.4.2, 1.8.1.4, 2.1.2.10
   H+ + L-glycine + lipoylprotein => carbon dioxide + S(8)-aminomethyldihydrolipoylprotein  (mitochondrion)
   Genes: OLD_sce_YAL044C and Hanpo2_15592 and Hanpo2_91309 and Hanpo2_15589

31. glycine-cleavage complex (lipoylprotein) (r_0507), EC 1.4.4.2, 1.8.1.4, 2.1.2.10
   S(8)-aminomethyldihydrolipoylprotein + THF => 5,10-methylenetetrahydrofolate + ammonium + dihydrolipoylprotein  (mitochondrion)
   Genes: OLD_sce_YAL044C and Hanpo2_15592 and Hanpo2_91309 and Hanpo2_15589

32. glycine-cleavage complex (lipoylprotein) (r_0508), EC 1.4.4.2, 1.8.1.4, 2.1.2.10
   dihydrolipoylprotein + NAD => H+ + lipoylprotein + NADH  (mitochondrion)
   Genes: OLD_sce_YAL044C and Hanpo2_15592 and Hanpo2_91309 and Hanpo2_15589